Organism: Arabidopsis thaliana
Source: AraCyc 15.0

Reaction steps:
1. 2 acetyl-CoA <=> acetoacetyl-CoA + coenzyme A (EC 2.3.1.9)
   enzyme: acetoacetyl-CoA thiolase, encoded by AACT2 (AT5G48230.2); Km acetyl-CoA 1300 µM; evidence: computational, experimental, PMID 22332816
   enzyme: acetoacetyl-CoA thiolase, encoded by AACT1 (AT5G47720.2); Km acetyl-CoA 2900 µM; evidence: computational, experimental, PMID 22332816
2. acetoacetyl-CoA + H2O + acetyl-CoA => H+ + coenzyme A + (S)-3-hydroxy-3-methylglutaryl-CoA (EC 2.3.3.10)
   enzyme: 3-hydroxy-3-methylglutaryl coenzyme A synthase, encoded by BAP1 (AT4G11820.2); evidence: experimental, PMID 8566777
3. 2 H+ + 2 NADPH + (S)-3-hydroxy-3-methylglutaryl-CoA => 2 NADP+ + coenzyme A + (R)-mevalonate (EC 1.1.1.34)
   enzyme: hydroxymethylglutaryl-CoA reductase (NADPH), encoded by HMG2 (AT2G17370.1); evidence: computational
   enzyme: 3-hydroxy-3-methylglutaryl coenzyme A reductase, encoded by HMG1 (AT1G76490.1); located in endoplasmic reticulum lumen, vacuole; evidence: experimental, PMID 2649893, 15618432
4. (R)-mevalonate + ATP => H+ + (R)-mevalonate 5-phosphate + ADP (EC 2.7.1.36)
   enzyme: mevalonate kinase, encoded by MVK (AT5G27450.1); evidence: computational, experimental, PMID 7958957
5. (R)-mevalonate 5-phosphate + ATP => (R)-mevalonate diphosphate + ADP (EC 2.7.4.2)
   enzyme: phosphomevalonate kinase, encoded by AT1G31910.1; evidence: computational
6. (R)-mevalonate diphosphate + ATP => phosphate + CO2 + isopentenyl diphosphate + ADP (EC 4.1.1.33)
   enzyme: mevalonate diphosphate decarboxylase, encoded by MVD1 (AT2G38700.1); evidence: experimental, PMID 10344201
   enzyme: diphosphomevalonate decarboxylase, encoded by AT3G54250.1; evidence: computational
7. isopentenyl diphosphate <=> dimethylallyl diphosphate (EC 5.3.3.2)
   enzyme: isopentenyl-diphosphate delta-isomerase, encoded by IPP2 (AT3G02780.1); evidence: experimental, PMID 9484444
   enzyme: isopentenyl-diphosphate Δ-isomerase, encoded by AT1G79690.1; evidence: computational
   enzyme: isopentenyl diphosphate isomerase, encoded by IPP1 (AT5G16440.1), IPP2 (AT3G02780.1); evidence: experimental, PMID 9484444
   enzyme: isopentenyl-diphosphate delta-isomerase, encoded by IPP1 (AT5G16440.1); evidence: experimental, PMID 18319397, 9484444

Genes (12): ACAT2, AACT1, HMGS, HMG2, HMG1, MK, AT1G31910, MVD1, AT3G54250, IPP2, NUDT3, IPP1

Pathway name: mevalonate pathway I

Identifier: PWY-922
Synonyms: isoprenoid pathway; MVA pathway; isopentenyl diphosphate biosynthesis; dimethylallyl diphosphate biosynthesis
Pathway class: Mevalonate Pathways
Linked pathways: dimethylallyl diphosphate -> geranyl diphosphate biosynthesis -> trans-zeatin biosynthesis -> trans, trans-farnesyl diphosphate biosynthesis -> geranylgeranyl diphosphate biosynthesis -> cis-zeatin biosynthesis
Evidence: author statement, experimental
References: PMID 10584331, 12735695, 12736259, 8566777, 1685759, 8123686, 15233626, 10333388, 15618432, 7958957, 10794536, 10344201, 9484444

Summary:
General background: The biosynthesis of isopentenyl pyrophosphate (IPP) occurs via two distinct routes: the mevalonate pathway (MVA pathway, this pathway) and the methylerythritol phosphate pathway I (MEP pathway) [PMID 10584331]. In the former, IPP is synthesized from the condensation of three acetyl-CoA molecules; in contrast the MEP pathway occurs via the condensation of pyruvate and D-glyceraldehyde 3-phosphate. For many years, the MVA pathway was considered to be the sole source of IPP in all living organisms, however, several inconsistencies led to the discovery of the MEP pathway in bacteria and plants. In the latter the MVA pathway is located in the cytosol whilst the MEP pathway is found in plastids [PMID 12735695]. 

In eukaryotic cells, the mevalonate pathway leads to plant sterol biosynthesis, superpathway of ergosterol biosynthesis I and dolichols via the formation of farnesyl diphosphate (FPP). IPP from this pathway is also used to synthesize cytosolic geranylgeranyl diphosphate (GGPP) which is used (along with FPP) for the prenylation of proteins. In plants, the mevalonate pathway is also a source of isoprene units for the biosynthesis of a variety of terpenoids (cytokinins, brassinosteroids, sesquiterpenes, polyprenoids). However, the MVA pathway appears not to function independently from the MEP pathway but rather interacts through metabolic cross-talk [PMID 12736259].

About the pathway: This pathway described as mevalonat pathway displays the enzymatic steps that lead to mevalonate and the further conversion towards dimethylallyl pyrophosphate (DMPP) one of the crucial intermediates that give rise to several terpenoid and plant hormone pathways. Most of the enzymes characterized in Arabidopsis thaliana from this pathway have been demonstrated to be fully functional, largely through functional complementation of bacterial and yeast mutant strains.

The first enzyme of the pathway, i.e. acetoacetyl (AcAc)-CoA thiolase (AACT; EC 2.3.1.9) that catalyzes the condensation of two acetyl-CoA to form acetoacetyl-CoA has not yet been identified in Arabidopsis. The following enzyme hydroxymethylglutaryl-CoA synthase (HMGS) catalyzes the formation of the thermodynamically favourable aldol condensation of one molecule of AcAc-CoA with acetyl-CoA to form one molecule of S-HMG-CoA [PMID 8566777]. The proposal that the conversion from acetyl-CoA to hydroxymethylglutaryl-CoA comprising two enzymatic steps is carried out by a single enzyme [PMID 1685759] [PMID 8123686] was not confirmed as the yeast mutant deficient in acetoacetyl-CoA thiolase could not be functionally complemented. The isolation and characterization of hydroxymethylglutaryl-CoA synthase from Brassica juncea indicates that those conversions are conducted by two independent proteins [PMID 15233626].

The last enzymatic step to form mevalonate is accomplished by hydroxymethylglutaryl-CoA (HMG-CoA) reductase, which are encoded in Arabidopsis by two genes HMG1 and HMG2 from which HMG1 forms two isoforms, HMGR1S and HMGR1L [PMID 10333388]. The enzyme is located within the Endoplasmatic Reticulum (ER) but has also been found within new and so far unidentified vesicular structures in the cytoplasm and within the vacuole of differentiated cotyledon cells [PMID 15618432].

The remaining steps towards DMPP comprise two phosphorylation steps to convert mevalonate to mevalonate-5-diphosphate [PMID 7958957] [PMID 10794536]. Following the ATP-dependent decarboxylation of mevalonate-5-diphosphate to generate isopentenyl-pyrophosphate (IPP) [PMID 10344201] the final enzyme of the pathway, isopentenyl-diphosphate delta-isomerase encoded by two genes (IPP1, IPP2) forms dimethylallyl pyrophosphate (DMPP) [PMID 9484444].
